Regulon: PurR regulon
Species: Streptococcus dysgalactiae subsp. equisimilis GGS_124
Database: RegPrecise 3
Biological process: Purine metabolism
Effector: 5-phosphoribosyl 1-pyrophosphate
Regulator family: PurR
Regulator locus tag: SDEG_1941
Regulog: PurR - Streptococcaceae
Regulator type: Transcription factor
Regulation mode: repressor
Size: 12 genes in 6 operons
Method: comparative genomics reconstruction; positions are relative to the first gene's start codon

Regulated operons:
Operon purC-purL-purF-purM-purN-ykjJ-purH
  Sites: AAAAACGAACATT at -106 (score 5.2); AAAGACGAATATT at -13 (score 4.2)
  purC (SDEG_0043): Phosphoribosylaminoimidazole-succinocarboxamide synthase (EC 6.3.2.6)
  purL (SDEG_0044): Phosphoribosylformylglycinamidine synthase, synthetase subunit (EC 6.3.5.3) / Phosphoribosylformylglycinamidine synthase, glutamine amidotransferase subunit (EC 6.3.5.3)
  purF (SDEG_0045): Amidophosphoribosyltransferase (EC 2.4.2.14)
  purM (SDEG_0046): Phosphoribosylformylglycinamidine cyclo-ligase (EC 6.3.3.1)
  purN (SDEG_0047): Phosphoribosylglycinamide formyltransferase (EC 2.1.2.2)
  ykjJ (SDEG_0048): Teicoplanin resistance protein, predicted
  purH (SDEG_0049): IMP cyclohydrolase (EC 3.5.4.10) / Phosphoribosylaminoimidazolecarboxamide formyltransferase (EC 2.1.2.3)
Operon guaC
  Site: AAAACCGAACATT at -205 (score 5.2)
  guaC (SDEG_0894): GMP reductase (EC 1.7.1.7)
Operon fhs
  Site: AAAAACGAACATT at -93 (score 5.2)
  fhs (SDEG_1033): Formate--tetrahydrofolate ligase (EC 6.3.4.3)
Operon purD
  Sites: ATTAACGAACATT at -108 (score 4.9); ATAAACGAACAAA at -57 (score 4.5)
  purD (SDEG_0051): Phosphoribosylamine--glycine ligase (EC 6.3.4.13)
Operon pbuO
  Sites: AAATAAGAACAAT at -143 (score 4.3); AAATACGAACAAT at -100 (score 5)
  pbuO (SDEG_1804): Guanine/hypoxanthine permease
Operon purR
  Site: AAAAACGGACATT at -85 (score 4.6)
  purR (SDEG_1941): Purine metabolism transcriptional regulator PurR, PurR family
